MNXR188196: tetrahydromethanopterin synthesis reaction 15

Reaction: S-adenosyl-L-homocysteine + Monomethylated 7,8-dihydromethanoterin = S-adenosyl-L-methionine + Didemethylated 7,8-dihydromethanopterin
Not balanced or not checked.
Compounds:
- S-adenosyl-L-homocysteine (MNXM1102167; chebi:57856), C14H20N6O5S, charge 0, SMILES NC1=NC=NC2=C1N=CN2[C@@H]1O[C@H](CSCC[C@H]([NH3+])C(=O)[O-])[C@@H](O)[C@H]1O
- Monomethylated 7,8-dihydromethanoterin (MNXM7544; biggM:mmh2mpt)
- S-adenosyl-L-methionine (MNXM1363767; chebi:59789), C15H23N6O5S, charge 1, SMILES C[S+](CC[C@H]([NH3+])C(=O)[O-])C[C@H]1O[C@@H](N2C=NC3=C2N=CN=C3N)[C@H](O)[C@@H]1O
- Didemethylated 7,8-dihydromethanopterin (MNXM7299; biggM:dmh2mpt)

The same reaction in each source database:
- BiGG H4MPTS15: S-Adenosyl-L-homocysteine + H+ + Monomethylated 7,8-dihydromethanoterin = S-Adenosyl-L-methionine + Didemethylated 7,8-dihydromethanopterin
- ModelSEED rxn10550 (tetrahydromethanopterin synthesis reaction 15; H4MPTS15): S-Adenosyl-L-methionine + didemethylated 7,8-dihydromethanopterin = S-Adenosyl-homocysteine + H+ + monomethylated 7,8-dihydromethanoterin
